(Gal)9 (GlcNAc)10 (Man)3
KEGG glycan G05691

Properties
Mass: 3995.7
Composition: (Gal)9 (GlcNAc)10 (Man)3

Cross-references
CCSD
GlyTouCan: G65926PI
JCGGDB: JCGG-STR011847
